# Alpha-synuclein (gene SNCA, UniProt P37840, HMDBP02388, locus 4q21); also called NACP, Non-A beta component of AD amyloid, Non-A4 component of amyloid precursor

Organism: Homo sapiens
Location: Nucleus; Cytoplasm; Membrane
General function: Involved in regulation of dopamine secretion
Specific function: May be involved in the regulation of dopamine release and transport. Soluble protein, normally localized primarily at the presynaptic region of axons, which can form filamentous aggregates that are the major non amyloid component of intracellular inclusions in several neurodegenerative diseases (synucleinopathies). Induces fibrillization of microtubule- associated protein tau. Reduces neuronal responsiveness to various apoptotic stimuli, leading to a decreased caspase-3 activation
Domains: Synuclein (PF01387)

## Associated metabolites
Fe2+

## Gene Ontology
Component: cell part; intracellular part; cytoplasm
Process: regulation of dopamine secretion; regulation of cell communication; regulation of cellular process; regulation of biological process; biological regulation

## References
PMID 14702039, PMID 15489334, PMID 12893833, PMID 8248242, PMID 7601450, PMID 7802671, PMID 11156617, PMID 10617630, PMID 10852916, PMID 11821392, PMID 12859192, PMID 12859200, PMID 12558071, PMID 15615727, PMID 9197268, PMID 9462735, PMID 14755719, PMID 15498564